Interplay between HCV-induced oncogenic signaling pathways
Hepatitis C Virus and Hepatocellular Carcinoma: When the Host Loses Its Grip. Kaku Goto, et al. Int J Mol Sci. 2020 May;21(9):3057. PMC7246584, F1

Interplay between HCV-induced oncogenic signaling pathways. EGF pathway: HCV binding to its entry receptor complex (i.e., CLDN1/CD81) induces EGFR phosphorylation. This is sustained by the action of NS3/4A and NS5A which negatively regulate the phosphatase TC-PTP and the process of EGFR degradation, respectively. Additionally, HCV replication has been linked to the increased expression of EGF and activation of the TGF-β pathway, both contributing to EGFR signaling. STAT3 pathway: STAT3 activation results from the direct action of the core protein and indirectly via EGFR activation and the NS5A protein, which favors the production of ROS. Moreover, HCV employs miR-135a-5p and miR-19a to decrease the expression of the negative STAT3 regulators PTPRD and SOCS3, respectively. TGF-β pathway: HCV induces the activation of the TGF-β pathway by intermediary of the UPR, which favors NF-κB activity and via the core protein, which directly interacts with SMAD3. The HCV-mediated expression of endoglin (CD105) favors activation of the TGF-β pathway and the induction of angiogenesis signaling. VEGF pathway: HCV core induces the activation of HIF-1α, which leads to an increased expression of VEGF. Similarly, an increased VEGF expression is promoted by HCV via the STAT3-dependent activation of androgen receptor. Abbreviations: CLDN1, claudin 1; EGF, epidermal growth factor; EGFR, epidermal growth factor receptor; HCC, hepatocellular carcinoma; HCV, hepatitis C virus; HIF-1α, hypoxia-inducible factor 1 alpha; NF-κB, nuclear factor kappa B; PTPRD, protein tyrosine phosphatase receptor type delta; ROS, reactive oxygen species; SMAD3, SMAD family member 3; SOCS3, suppressor of cytokine signaling 3; STAT3, signal transducer and activator of transcription 3; TC-PTP, T cell protein tyrosine phosphatase; TGF-β, transforming growth factor beta; UPR, unfolded protein response; VEGF, vascular endothelial growth factor.

Possible Homo sapiens genes, matched automatically to the figure's text: EGFR, EGF, CD81, CLDN1, PTPRD, SMAD3, NDUFA13, STAT3, SOCS3
Possible Mus musculus genes, matched automatically to the figure's text: Egfr, Egf, Cd81, Cldn1, Ptprd, Smad3, Stat3, Socs3, Hif1a
